Ligand: Hspa1a
Organism: Mus musculus
Protein name: Heat shock 70 kDa protein 1A

Receptors in cell-cell communication lists:
Grin2d (Glutamate receptor ionotropic, NMDA 2D): listed by Cain 2020, LIANA mouse consensus, OmniPath ligrecextra; PMID 32196115, 10862698
Tlr4 (Toll-like receptor 4): listed by Cain 2020, LIANA mouse consensus, OmniPath ligrecextra; PMID 22528050
Lrp1 (Prolow-density lipoprotein receptor-related protein 1): listed by ConnectomeDB2025; PMID 11290339